Automatic matches of the figure's words to Homo sapiens gene names (unchecked): FAS, BCL2L2, BCL2L10, TNF, BIK, RIPK2, CD27

Caption: Possible mode of cell death pathway in Caco-2 cells. Red arrows show either up- or down-regulated genes. Tumor necrosis factor receptor (TNFR) was up-regulated, signaling its proactive role in the receptor induced pathway and involvement of Caspases that precede apoptotic nuclear damage. TP53 (p53) activates pro-apoptotic genes (BAK and BIK), resulting in decreased mitochondrial membrane potential (MMP) and subsequent release of mitochondrial apoptotic contents such as cytochrome C (Cyto C) and direct IAP binding protein with low pI (DIABLO). DIABLO deactivates inhibitors of apoptosis proteins (IAPs) in order to potentiate apoptosis. Up-regulated CD27 and PYCARD are suggestive of an inflammatory response; however, NFKβ1 was neither up- nor down-regulated in Caco-2 cells, hence the uncertainty (?) regarding the involvement of inflammasomes.
Paper: Genetic Aberrations Associated with Photodynamic Therapy in Colorectal Cancer Cells. Heidi Abrahamse, et al. Int J Mol Sci. 2019 Jul;20(13):3254. PMC6651415, F5
Pathway figure: Possible mode of cell death pathway in Caco-2 cells
